A human signalling or metabolic network element (an asterisk marks a variant)

Definition:
GogB -| SKP1 -> NFKBIA

Steps:
1) GogB (gogB) inhibits SKP1.
2) SKP1 acts upstream of NFKBIA.

Perturbants:
  K23942 (GogB)  gogB; Gifsy-1 prophage leucine-rich repeat protein

Genes:
  SKP1; S-phase kinase associated protein 1 (GeneID 6500)
  NFKBIA; NFKB inhibitor alpha (GeneID 4792)

The network described above: Salmonella GogB to TNF-NFKB signaling pathway
KEGG network element N01117, Homo sapiens
Type: Pathogen

Network maps:
  TNF signaling (nt06516)
  Salmonella (nt06181)

Pathways:
  Salmonella infection (hsa05132)

Diseases:
  Salmonellosis (H00113)

References:
  Pilar AV et al. GogB is an anti-inflammatory effector that limits tissue damage during Salmonella infection through interaction with human FBXO22 and Skp1. PLoS Pathog 8:e1002773 (2012) doi:10.1371/journal.ppat.1002773
